Rbfox1 (MGI:MGI:1926224)
Organism: Mus musculus
Type: Gene Ontology causal activity model

Annotated activities:
- Rbfox1 has RNA binding [PMID 27378374]
- Rbfox1 has mRNA 3'-UTR binding [PMID 27378374]
- Rbfox1 acts causally upstream of or within neuromuscular process controlling balance [PMID 22357600]
- Rbfox1 acts causally upstream of or within regulation of skeletal muscle cell differentiation (occurs in myoblast) [PMID 23300487]
- Rbfox1 acts causally upstream of or within regulation of alternative mRNA splicing, via spliceosome [PMID 23300487]
Other statements:
- Rbfox1 (located in cytoplasm (part of cerebellum; part of Purkinje cell)) [PMID 22357600]
- Rbfox1 (located in nucleus (part of Purkinje cell; part of cerebellum)) [PMID 21177649]
- Rbfox1 (located in nucleus (part of Purkinje cell; part of cerebellum)) [PMID 22357600]
- Rbfox1 (located in nucleus (part of interneuron; part of cortical layer I)) [PMID 21177649]